MNXR137896: 3-(6'-methylthio)hexylmalate oxidoreductase (decarboxylating)

Reaction: CO2 + 2-Oxo-9-methylthiononanoic acid = 3-(6'-Methylthio)hexylmalic acid
Not balanced or not checked.
Compounds:
- CO2 (MNXM13; chebi:16526), CO2, charge 0, SMILES O=C=O
- 2-Oxo-9-methylthiononanoic acid (MNXM3822; chebi:80974), C10H18O3S, charge 0, SMILES CSCCCCCCCC(=O)C(=O)O
- 3-(6'-Methylthio)hexylmalic acid (MNXM5507; chebi:80973), C11H20O5S, charge 0, SMILES CSCCCCCCC(C(=O)O)C(O)C(=O)O
EC numbers: 1.1.1.-

The same reaction in each source database:
- ModelSEED rxn14244 (3-(6'-methylthio)hexylmalate oxidoreductase (decarboxylating); R08642): 3-(6'-Methylthio)hexylmalate = CO2 + H+ + 9-Methylthio-2-nonanoic acid
- ModelSEED rxn27017 (RXNQT-4174.d; 3-(6'-methylthio)hexylmalate oxidoreductase (decarboxylating)): 3-(6'-Methylthio)hexylmalate = CO2 + H+ + 9-Methylthio-2-nonanoic acid
